pyruvate decarboxylase

Organism: Saccharomyces cerevisiae S288C

Reactions catalysed:
Pyruvic acid + Hydrogen Ion => Carbon dioxide + Acetaldehyde

Subunits:
Pyruvate decarboxylase isozyme 1 (PDC1, UniProt P06169), EC 4.1.1.-; 4.1.1.1. Major of three pyruvate decarboxylases (PDC1, PDC5, PDC6) implicated in the nonoxidative conversion of pyruvate to acetaldehyde and carbon dioxide during alcoholic fermentation. Most of the produced acetaldehyde is subsequently reduced to ethanol, but some is required for cytosolic acetyl-CoA production for biosynthetic pathways. The enzyme is also one of five 2-oxo acid decarboxylases (PDC1, PDC5, PDC6, ARO10, and THI3) able to decarboxylate more complex 2-oxo acids (alpha-ketoacids) than pyruvate, which seem mainly involved in amino acid catabolism. Here the enzyme catalyzes the decarboxylation of amino acids, which, in a first step, have been transaminated to the corresponding 2-oxo acids. In a third step, the resulting aldehydes are reduced to alcohols, collectively referred to as fusel oils or alcohols. Its preferred substrates are the transaminated amino acids valine, isoleucine, phenylalanine, and tryptophan, whereas leucine is no substrate. In a side-reaction the carbanionic intermediate (or active aldehyde) generated by decarboxylation or by activation of an aldehyde can react with an aldehyde via condensation (or carboligation) yielding a 2-hydroxy ketone, collectively called acyloins.
pyruvate decarboxylase 2 (PDC5, UniProt P16467), EC 4.1.1.-; 4.1.1.1. Second most abundant of three pyruvate decarboxylases (PDC1, PDC5, PDC6) implicated in the nonoxidative conversion of pyruvate to acetaldehyde and carbon dioxide during alcoholic fermentation. Most of the produced acetaldehyde is subsequently reduced to ethanol, but some is required for cytosolic acetyl-CoA production for biosynthetic pathways. The enzyme is also one of five 2-oxo acid decarboxylases (PDC1, PDC5, PDC6, ARO10, and THI3) able to decarboxylate more complex 2-oxo acids (alpha-keto-acids) than pyruvate, which seem mainly involved in amino acid catabolism. Here the enzyme catalyzes the decarboxylation of amino acids, which, in a first step, have been transaminated to the corresponding 2-oxo acids. In a third step, the resulting aldehydes are reduced to alcohols, collectively referred to as fusel oils or alcohols. Its preferred substrates are the transaminated amino acids valine, isoleucine, phenylalanine, and tryptophan, whereas leucine is no substrate. In a side-reaction the carbanionic intermediate (or active aldehyde) generated by decarboxylation or by activation of an aldehyde can react with an aldehyde via condensation (or carboligation) yielding a 2-hydroxy ketone, collectively called acyloins.
Pyruvate decarboxylase isozyme 3 (PDC6, UniProt P26263), EC 4.1.1.1. Minor of three pyruvate decarboxylases (PDC1, PDC5, PDC6) implicated in the nonoxidative conversion of pyruvate to acetaldehyde and carbon dioxide during alcoholic fermentation. Most of the produced acetaldehyde is subsequently reduced to ethanol, but some is required for cytosolic acetyl-CoA production for biosynthetic pathways. The enzyme is also one of five 2-oxo acid decarboxylases (PDC1, PDC5, PDC6, ARO10, and THI3) able to decarboxylate more complex 2-oxo acids (alpha-keto-acids) than pyruvate, which seem mainly involved in amino acid catabolism. Here the enzyme catalyzes the decarboxylation of amino acids, which, in a first step, have been transaminated to the corresponding 2-oxo acids. In a third step, the resulting aldehydes are reduced to alcohols, collectively referred to as fusel oils or alcohols. Its preferred substrates are the transaminated amino acids valine, isoleucine, phenylalanine, and tryptophan, whereas leucine is no substrate. In a side-reaction the carbanionic intermediate (or active aldehyde) generated by decarboxylation or by activation of an aldehyde can react with an aldehyde via condensation (or carboligation) yielding a 2-hydroxy ketone, collectively called acyloins. The expression level of this protein in the presence of fermentable carbon sources is so low that it can not compensate for the other two pyruvate decarboxylases to sustain fermentation.